# CRHR1-GNAS-Gnb1-Gng2-UCN complex
Organism: Mammalia
Source: CORUM 5.0

Subunits:
CRHR1
GNAS
Gnb1
Gng2
UCN